# Solute carrier family 22 member 3 (SLC22A3, UniProt O75751)

Organism: Homo sapiens

## Transport
Lamivudine: Extracellular Space => Cytoplasm; transporter in Cell Membrane

## Function
Mediates potential-dependent transport of a variety of organic cations. May play a significant role in the disposition of cationic neurotoxins and neurotransmitters in the brain